microRNA 98
KEGG ortholog K16981
Symbol: MIR98

Functional classification
- KEGG Orthology (KO) > Brite Hierarchies > Protein families: signaling and cellular processes > Exosome
- KEGG Orthology (KO) > Brite Hierarchies > RNA family > Non-coding RNAs
- Exosome > Exosomal RNA > Exosomal RNA of other cancer cells
- Non-coding RNAs > Small non-coding RNA > Micro RNA

Genes in model organisms
- Homo sapiens (human): MIR98
- Mus musculus (house mouse): Mir98
- Rattus norvegicus (rat): Mir98
- Danio rerio (zebrafish): dre-let-7h

References
- Siragam V et al. MicroRNA miR-98 inhibits tumor angiogenesis and invasion by targeting activin receptor-like kinase-4 and matrix metalloproteinase-11. Oncotarget 3:1370-85 (2012) PMID:23211491
